Pathway: Endocrine resistance - Homo sapiens (human)
KEGG pathway hsa01522
Organism: Homo sapiens (human) (Eukaryotes > Animals > Mammals > Primates)
Class: Human Diseases > Drug resistance: antineoplastic

Endocrine therapy is a key treatment strategy to control or eradicate hormone-responsive breast cancer. The most commonly used endocrine therapy agents are selective estrogen receptor modulators (SERMs, e.g. tamoxifen), estrogen synthesis inhibitors (e.g. aromatase inhibitors (AIs) such as anastrozole, letrozole, and exemestane), and selective estrogen receptor down-regulators (SERDs, e.g. fulvestrant). However, resistance to these agents has become a major clinical obstacle. Mechanisms of endocrine resistance include loss of ER-alpha expression, altered expression of coactivators or coregulators that play a critical role in ER-mediated gene transcription, ligand-independent growth factor signaling cascades that activate kinases and ER-phosphorylation, altered availability of active tamoxifen metabolites regulated by drug-metabolizing enzymes, such as CYP2D6, and deregulation of the cell cycle and apoptotic machinery.

Interactions and regulation:
Key: -> activation, -| inhibition, => induced expression, =| repressed expression, --- binding, -+- dissociation, ..> indirect effect, -/- lost interaction, ... state change.
Endoxifen -| ESR1/ESR2
Fulvestrant (JAN/USP/INN) -| ESR1/ESR2
Estradiol-17beta -/- ESR1/ESR2
ESR1/ESR2 --- CARM1/MED1/NCOA3
Estradiol-17beta -> GPER1
GPER1 -> GNAS
GNAS -> SRC; ADCY1 group (ADCY1, ADCY2, ADCY3, ADCY5, ADCY6, ADCY7, ADCY8, ADCY9, ADCY4)
SRC -> MMP2/MMP9
MMP2/MMP9 -> HBEGF
HBEGF -> HBEGF
HBEGF -> EGFR
EGFR -> SHC2 group (SHC2, SHC4, SHC3, SHC1); PIK3CA group (PIK3CA, PIK3CB, PIK3CD, PIK3R1, PIK3R2, PIK3R3)
SHC2 group -> GRB2
GRB2 -> SOS1/SOS2
SOS1/SOS2 -> HRAS/KRAS/NRAS
HRAS/KRAS/NRAS -> ARAF/RAF1/BRAF
ARAF/RAF1/BRAF -> MAP2K1/MAP2K2 (phosphorylation)
MAP2K1/MAP2K2 -> MAPK1/MAPK3 (phosphorylation)
MAPK1/MAPK3 -> JUN; FOS (phosphorylation)
PIK3CA group -> AKT3/AKT1/AKT2 (indirect effect)
AKT3/AKT1/AKT2 -> MTOR (indirect effect)
MTOR -> RPS6KB1/RPS6KB2
RPS6KB1/RPS6KB2 -> CARM1/MED1/NCOA3; ESR1/ESR2; FOS/JUN/SP1 (phosphorylation)
CARM1/MED1/NCOA3 --- FOS/JUN/SP1
ADCY1 group -> 3',5'-Cyclic AMP
3',5'-Cyclic AMP -> PRKACA/PRKACB/PRKACG
PRKACA/PRKACB/PRKACG -| ARAF/RAF1/BRAF (phosphorylation)
PRKACA/PRKACB/PRKACG -> ESR1/ESR2; CARM1/MED1/NCOA3; FOS/JUN/SP1; RPS6KB1/RPS6KB2 (phosphorylation)
ESR1/ESR2 --- NCOR1
IGF1 -> IGF1R
IGF1R -> SHC2 group; PIK3CA group
GPER1 --- PTK2; SRC
PTK2 --- SRC
PTK2 -> PIK3CA group
Tamoxifen (INN) -> GPER1
ERBB2 -> SHC2 group; PIK3CA group
CARM1/MED1/NCOA3 --- SRC
SRC -> ESR1/ESR2; CARM1/MED1/NCOA3; FOS/JUN/SP1 (phosphorylation)
MAPK14 group (MAPK14, MAPK11, MAPK13, MAPK12) -> ESR1/ESR2; CARM1/MED1/NCOA3; FOS/JUN/SP1 (phosphorylation)
JAG1/JAG2 -> NOTCH1 group (NOTCH1, NOTCH2, NOTCH3, NOTCH4)
BCL2 -| BAX; BAD; BIK
MAPK8/MAPK9/MAPK10 -> ESR1/ESR2; CARM1/MED1/NCOA3; FOS/JUN/SP1 (phosphorylation)
MDM2 -| TP53
TP53 -> CDKN2A; CDKN2C; CDKN1A; CDKN1B
CDKN1A -| CDK4
CDK4 -| RB1
RB1 -| E2F1/E2F2/E2F3
CDKN2A -| CDK4
CDKN1B -| CDK4
CDKN2C -| CDK4
CCND1 -> CDK4
DLL3/DLL1/DLL4 -> NOTCH1 group

Genes:
AKT3 (10000): AKT serine/threonine kinase 3 [K04456; EC 2.7.11.1]
CDK4 (1019): cyclin dependent kinase 4 [K02089; EC 2.7.11.22]
CDKN1A (1026): cyclin dependent kinase inhibitor 1A [K06625]
CDKN1B (1027): cyclin dependent kinase inhibitor 1B [K06624]
CDKN2A (1029): cyclin dependent kinase inhibitor 2A [K06621]
CDKN2C (1031): cyclin dependent kinase inhibitor 2C [K06622]
CARM1 (10498): coactivator associated arginine methyltransferase 1 [K05931; EC 2.1.1.319]
DLL3 (10683): delta like canonical Notch ligand 3 [K06051]
ADCY1 (107): adenylate cyclase 1 [K08041; EC 4.6.1.1]
107987478: cytochrome P450 2D6-like [K17712; EC 1.14.14.1]
CYP2D6 (107987479): cytochrome P450 2D6 [K17712; EC 1.14.14.1]
ADCY2 (108): adenylate cyclase 2 [K08042; EC 4.6.1.1]
ADCY3 (109): adenylate cyclase 3 [K08043; EC 4.6.1.1]
P3R3URF-PIK3R3 (110117499): P3R3URF-PIK3R3 readthrough [K02649]
ADCY5 (111): adenylate cyclase 5 [K08045; EC 4.6.1.1]
ADCY6 (112): adenylate cyclase 6 [K08046; EC 4.6.1.1]
ADCY7 (113): adenylate cyclase 7 [K08047; EC 4.6.1.1]
ADCY8 (114): adenylate cyclase 8 [K08048; EC 4.6.1.1]
ADCY9 (115): adenylate cyclase 9 [K08049; EC 4.6.1.1]
MAPK14 (1432): mitogen-activated protein kinase 14 [K04441; EC 2.7.11.24]
CYP2D7 (1564): cytochrome P450 family 2 subfamily D member 7 (gene/pseudogene) [K17712; EC 1.14.14.1]
CYP2D6 (1565): cytochrome P450 family 2 subfamily D member 6 (gene/pseudogene) [K17712; EC 1.14.14.1]
JAG1 (182): jagged canonical Notch ligand 1 [K06052]
HBEGF (1839): heparin binding EGF like growth factor [K08523]
E2F1 (1869): E2F transcription factor 1 [K06620, K17454]
E2F2 (1870): E2F transcription factor 2 [K09389]
E2F3 (1871): E2F transcription factor 3 [K06620]
EGFR (1956): epidermal growth factor receptor [K04361; EC 2.7.10.1]
ADCY4 (196883): adenylate cyclase 4 [K08044; EC 4.6.1.1]
ERBB2 (2064): erb-b2 receptor tyrosine kinase 2 [K05083; EC 2.7.10.1]
AKT1 (207): AKT serine/threonine kinase 1 [K04456; EC 2.7.11.1]
AKT2 (208): AKT serine/threonine kinase 2 [K04456; EC 2.7.11.1]
ESR1 (2099): estrogen receptor 1 [K08550]
ESR2 (2100): estrogen receptor 2 [K08551]
FOS (2353): Fos proto-oncogene, AP-1 transcription factor subunit [K04379]
MTOR (2475): mechanistic target of rapamycin kinase [K07203; EC 2.7.11.1]
SHC2 (25759): SHC adaptor protein 2 [K06279, K17447]
GNAS (2778): GNAS complex locus [K04632]
DLL1 (28514): delta like canonical Notch ligand 1 [K06051]
GPER1 (2852): G protein-coupled estrogen receptor 1 [K04246]
GRB2 (2885): growth factor receptor bound protein 2 [K04364]
HRAS (3265): HRas proto-oncogene, GTPase [K02833]
IGF1 (3479): insulin like growth factor 1 [K05459]
IGF1R (3480): insulin like growth factor 1 receptor [K05087; EC 2.7.10.1]
ARAF (369): A-Raf proto-oncogene, serine/threonine kinase [K08845; EC 2.7.11.1]
JAG2 (3714): jagged canonical Notch ligand 2 [K06052, K21635]
JUN (3725): Jun proto-oncogene, AP-1 transcription factor subunit [K04448]
KRAS (3845): KRAS proto-oncogene, GTPase [K07827]
SHC4 (399694): SHC adaptor protein 4 [K06279, K17449]
MDM2 (4193): MDM2 proto-oncogene [K06643; EC 2.3.2.27]
MMP2 (4313): matrix metallopeptidase 2 [K01398; EC 3.4.24.24]
MMP9 (4318): matrix metallopeptidase 9 [K01403; EC 3.4.24.35]
NOTCH1 (4851): notch receptor 1 [K02599]
NOTCH2 (4853): notch receptor 2 [K02599, K20994]
NOTCH3 (4854): notch receptor 3 [K02599, K20995]
NOTCH4 (4855): notch receptor 4 [K02599, K20996]
NRAS (4893): NRAS proto-oncogene, GTPase [K07828]
PIK3CA (5290): phosphatidylinositol-4,5-bisphosphate 3-kinase catalytic subunit alpha [K00922; EC 2.7.1.153]
PIK3CB (5291): phosphatidylinositol-4,5-bisphosphate 3-kinase catalytic subunit beta [K00922; EC 2.7.1.153]
PIK3CD (5293): phosphatidylinositol-4,5-bisphosphate 3-kinase catalytic subunit delta [K00922; EC 2.7.1.153]
PIK3R1 (5295): phosphoinositide-3-kinase regulatory subunit 1 [K02649]
PIK3R2 (5296): phosphoinositide-3-kinase regulatory subunit 2 [K02649]
SHC3 (53358): SHC adaptor protein 3 [K06279, K17448]
DLL4 (54567): delta like canonical Notch ligand 4 [K06051]
MED1 (5469): mediator complex subunit 1 [K15144]
PRKACA (5566): protein kinase cAMP-activated catalytic subunit alpha [K04345; EC 2.7.11.11]
PRKACB (5567): protein kinase cAMP-activated catalytic subunit beta [K04345; EC 2.7.11.11]
PRKACG (5568): protein kinase cAMP-activated catalytic subunit gamma [K04345; EC 2.7.11.11]
MAPK1 (5594): mitogen-activated protein kinase 1 [K04371; EC 2.7.11.24]
MAPK3 (5595): mitogen-activated protein kinase 3 [K04371; EC 2.7.11.24]
MAPK8 (5599): mitogen-activated protein kinase 8 [K04440; EC 2.7.11.24]
MAPK11 (5600): mitogen-activated protein kinase 11 [K04441; EC 2.7.11.24]
MAPK9 (5601): mitogen-activated protein kinase 9 [K04440; EC 2.7.11.24]
MAPK10 (5602): mitogen-activated protein kinase 10 [K04440; EC 2.7.11.24]
MAPK13 (5603): mitogen-activated protein kinase 13 [K04441; EC 2.7.11.24]
MAP2K1 (5604): mitogen-activated protein kinase kinase 1 [K04368; EC 2.7.12.2]
MAP2K2 (5605): mitogen-activated protein kinase kinase 2 [K04369; EC 2.7.12.2]
BAD (572): BCL2 associated agonist of cell death [K02158]
PTK2 (5747): protein tyrosine kinase 2 [K05725; EC 2.7.10.2]
BAX (581): BCL2 associated X, apoptosis regulator [K02159]
RAF1 (5894): Raf-1 proto-oncogene, serine/threonine kinase [K04366; EC 2.7.11.1]
RB1 (5925): RB transcriptional corepressor 1 [K06618]
CCND1 (595): cyclin D1 [K04503]
BCL2 (596): BCL2 apoptosis regulator [K02161]
RPS6KB1 (6198): ribosomal protein S6 kinase B1 [K04688; EC 2.7.11.1]
RPS6KB2 (6199): ribosomal protein S6 kinase B2 [K04688; EC 2.7.11.1]
MAPK12 (6300): mitogen-activated protein kinase 12 [K04441; EC 2.7.11.24]
BIK (638): BCL2 interacting killer [K18452]
SHC1 (6464): SHC adaptor protein 1 [K06279]
SOS1 (6654): SOS Ras/Rac guanine nucleotide exchange factor 1 [K03099]
SOS2 (6655): SOS Ras/Rho guanine nucleotide exchange factor 2 [K03099]
SP1 (6667): Sp1 transcription factor [K04684]
SRC (6714): SRC proto-oncogene, non-receptor tyrosine kinase [K05704; EC 2.7.10.2]
BRAF (673): B-Raf proto-oncogene, serine/threonine kinase [K04365; EC 2.7.11.1]
TP53 (7157): tumor protein p53 [K04451]
NCOA3 (8202): nuclear receptor coactivator 3 [K11256; EC 2.3.1.48]
PIK3R3 (8503): phosphoinositide-3-kinase regulatory subunit 3 [K02649]
ABCB11 (8647): ATP binding cassette subfamily B member 11 [K05664]
NCOR1 (9611): nuclear receptor corepressor 1 [K04650]

Drugs:
Ilomastat (USAN/INN); Marimastat (USAN/INN); Prinomastat (USAN/INN); Tanomastat (USAN/INN); Ethinylestradiol propanesulfonate; Andecaliximab (USAN/INN); Vepdegestrant (JAN/USAN/INN); Palazestrant (USAN/INN)

Related pathways:
Drug metabolism - cytochrome P450; MAPK signaling pathway; cAMP signaling pathway; Cell cycle; PI3K-Akt signaling pathway; Apoptosis; Notch signaling pathway; Ovarian steroidogenesis

References:
Garcia-Becerra R et al. Mechanisms of resistance to endocrine therapy in breast cancer: focus on signaling pathways, miRNAs and genetically based resistance. Int J Mol Sci 14:108-45 (2012) doi:10.3390/ijms14010108
Musgrove EA and Sutherland RL. Biological determinants of endocrine resistance in breast cancer. Nat Rev Cancer 9:631-43 (2009) doi:10.1038/nrc2713
Giuliano M et al. Biological mechanisms and clinical implications of endocrine resistance in breast cancer. Breast 20 Suppl 3:S42-9 (2011) doi:10.1016/S0960-9776(11)70293-4
Ma CX et al. Mechanisms of aromatase inhibitor resistance. Nat Rev Cancer 15:261-75 (2015) doi:10.1038/nrc3920
Viedma-Rodriguez R et al. Mechanisms associated with resistance to tamoxifen in estrogen receptor-positive breast cancer (review). Oncol Rep 32:3-15 (2014) doi:10.3892/or.2014.3190
Luqmani YA and Alam-Eldin N. Overcoming Resistance to Endocrine Therapy in Breast Cancer: New Approaches to a Nagging Problem. Med Princ Pract 25 Suppl 2:28-40 (2016) doi:10.1159/000444451
Bianco S and Gevry N. Endocrine resistance in breast cancer: from cellular signaling pathways to epigenetic mechanisms. Transcription 3:165-70 (2012) doi:10.4161/trns.20496
Osborne CK and Schiff R. Mechanisms of endocrine resistance in breast cancer. Annu Rev Med 62:233-47 (2011) doi:10.1146/annurev-med-070909-182917
Miller TW. Endocrine resistance: what do we know? Am Soc Clin Oncol Educ Book 0011300037 (2013) doi:10.1200/EdBook_AM.2013.33.e37
Lonning PE and Eikesdal HP. Aromatase inhibition 2013: clinical state of the art and questions that remain to be solved. Endocr Relat Cancer 20:R183-201 (2013) doi:10.1530/ERC-13-0099
Egeland NG et al. The Role of MicroRNAs as Predictors of Response to Tamoxifen Treatment in Breast Cancer Patients. Int J Mol Sci 16:24243-75 (2015) doi:10.3390/ijms161024243
Chang M. Tamoxifen resistance in breast cancer. Biomol Ther (Seoul) 20:256-67 (2012) doi:10.4062/biomolther.2012.20.3.256
Zilli M et al. Molecular mechanisms of endocrine resistance and their implication in the therapy of breast cancer. Biochim Biophys Acta 1795:62-81 (2009) doi:10.1016/j.bbcan.2008.08.003
Mo Z et al. GPR30 as an initiator of tamoxifen resistance in hormone-dependent breast cancer. Breast Cancer Res 15:R114 (2013) doi:10.1186/bcr3581
Hasson SP et al. Endocrine resistance in breast cancer: focus on the phosphatidylinositol 3-kinase/akt/mammalian target of rapamycin signaling pathway. Breast Care (Basel) 8:248-55 (2013) doi:10.1159/000354757
Ring A and Dowsett M. Mechanisms of tamoxifen resistance. Endocr Relat Cancer 11:643-58 (2004) doi:10.1677/erc.1.00776
Ribeiro JR and Freiman RN. Estrogen signaling crosstalk: Implications for endocrine resistance in ovarian cancer. J Steroid Biochem Mol Biol 143:160-73 (2014) doi:10.1016/j.jsbmb.2014.02.010
Wang D et al. G protein-coupled receptor 30 in tumor development. Endocrine 38:29-37 (2010) doi:10.1007/s12020-010-9363-z
Jeselsohn R et al. ESR1 mutations-a mechanism for acquired endocrine resistance in breast cancer. Nat Rev Clin Oncol 12:573-83 (2015) doi:10.1038/nrclinonc.2015.117
